Increased, proliferation of mesenchymal cells leads to Increased, hemagiosarcoma
Key event relationship 1078, AOP-Wiki
Upstream event: Increased, proliferation of mesenchymal cells
Downstream event: Increased, hemagiosarcoma

Part of:
- PPARgamma activation leading to sarcomas in rats, mice, and hamsters (AOP 163)